Chchd3 (MGI:MGI:1913325)
GO-CAM causal activity model. Organism: Mus musculus.

Other statements:
- Chchd3 (located in mitochondrial inner membrane) [high throughput direct assay: PMID 12865426]
- Chchd3 (located in mitochondrion (part of brain)) [high throughput direct assay: PMID 14651853]
- Chchd3 (located in mitochondrion (part of heart)) [high throughput direct assay: PMID 14651853]
- Chchd3 (located in mitochondrion (part of liver)) [high throughput direct assay: PMID 14651853]
- Chchd3 (located in mitochondrion (part of metanephros)) [high throughput direct assay: PMID 14651853]
- Chchd3 (located in mitochondrion) [high throughput direct assay: PMID 18614015]